LIMA1 (LIM domain and actin binding 1)
Homo sapiens, PhosphoSitePlus regulatory sites

Protein type: Actin-binding; Cytoskeletal; Motility/polarity/chemotaxis
UniProt: Q9UHB6

Modified sites with a known effect (2):
- S362 phosphorylation: PVHPKPLsPDSRASS | function: protein degradation; ubiquitination | process: carcinogenesis, induced; cell adhesion, induced; cytoskeletal reorganization; cell motility, inhibited | note: E-cadherin down regulation, EMT; formation of large plasma membrane ruffles that are characterized by highly dynamic actin rearrangements in their lamellipodia | PMID 23188829; 28465438
- S604 phosphorylation: FQSTSVKsPKTVSPP | function: protein degradation; ubiquitination | process: carcinogenesis, induced; cell adhesion, induced; cytoskeletal reorganization; cell motility, inhibited | note: E-cadherin down regulation, EMT; formation of large plasma membrane ruffles that are characterized by highly dynamic actin rearrangements in their lamellipodia | PMID 23188829; 28465438
